# erythromycin-D,NADPH:oxygen oxidoreductase (12-hydroxylating)
KEGG reaction R05522

[Equation]
Erythromycin D + NADPH + H+ + Oxygen <=> Erythromycin C + NADP+ + H2O

[Compounds]
H2O (C00001, H2O)
NADPH (C00005, C21H30N7O17P3)
NADP+ (C00006, C21H29N7O17P3)
Oxygen (C00007, O2)
H+ (C00080, H)
Erythromycin C (C06616, C36H65NO13)
Erythromycin D (C06633, C36H65NO12)

[Substrate-product pairs]
NADPH / NADP+ (RC00001)
Erythromycin C / Erythromycin D (RC01892)

[Pathways]
Biosynthesis of 12-, 14- and 16-membered macrolides (map00522)
Metabolic pathways (map01100)
Biosynthesis of secondary metabolites (map01110)

[Modules]
Erythromycin biosynthesis, propanoyl-CoA + methylmalonyl-CoA => deoxyerythronolide B => erythromycin A/B (M00774)

[Enzymes]
erythromycin 12-hydroxylase (EC 1.14.13.154)

[Orthologs]
erythromycin 12 hydroxylase (eryK, CYP113A, K14370)

[Cross-references]
RHEA: 32634

[References]
Savino C et al. Investigating the structural plasticity of a cytochrome P450: three-dimensional structures of P450 EryK and binding to its physiological substrate. J Biol Chem 284:29170-9 (2009) PMID:19625248
Stassi D et al. Identification of a Saccharopolyspora erythraea gene required for the final hydroxylation step in erythromycin biosynthesis. J Bacteriol 175:182-9 (1993) PMID:8416893
Lambalot RH et al. Overproduction and characterization of the erythromycin C-12 hydroxylase, EryK. Biochemistry 34:1858-66 (1995) PMID:7849045
